Possible Homo sapiens genes, matched automatically to the figure's text: GBA3, SDHD, MAP4K3, MAEA, RPIA, CISH, TYRP1, RPE, UBR5, RASA1, FBP1, EDA, CDH3, PAEP, KAT2B, SDHA, SDHB, SDHC

Caption: Metabolic pathways for the catabolism of glucose and benzoate in P. putida KT2440. The reactions involved in initial glucose catabolism, initial benzoate catabolism, PP pathway, ED pathway, reverse EMP pathway, downstream ED pathway, TCA cycle, glyoxylate shunt, and anapleurosis/gluconeogenesis are grouped, respectively, in purple, light brown, green, blue, light green, light orange, dark orange, and gray boxes. The arrows indicate unidirectionality or bidirectionality of the metabolic reactions. The gene annotated to each metabolic protein is placed next to the corresponding reaction arrow; the ORF number is given when gene annotation is not known. The full names of the metabolic proteins are listed in Table S1 (Appendix C). The metabolite abbreviations are as follows: glucose, Gluc; gluconate, 2K-Glucn; glucose-6-phosphate, ribulose 5-phosphate, Ru5P; erythrose 4-phosphate, E4P; 2-keto-3-deoxy-6-phosphogluconate, KDPG; 1,3-biphosphoglycerate, 1,3-bisPG; 3-phosphoglycerate, 3PG; 2-phosphoglycerate, 2PG; acetyl-CoA, Ac-CoA; succinyl CoA, succ-CoA; 4-ketoadipate-enol-lactone, 4KAEL.
Paper: Multi-omics analysis unravels a segregated metabolic flux network that tunes co-utilization of sugar and aromatic carbons in Pseudomonas putida. Matthew A. Kukurugya, et al. J Biol Chem. 2019 May 24;294(21):8464-8479. PMC6544863, Figure 1
Pathway figure: Metabolic pathways for the catabolism of glucose and benzoate in P
